YrdX3 - Ralstonia
Ralstonia, RegPrecise 3

Regulator family: GntR/MocR
Regulator type: Transcription factor
Genomes: Ralstonia eutropha JMP134 (5 genes); Ralstonia metallidurans CH34 (5 genes); Ralstonia solanacearum GMI1000 (6 genes); Ralstonia eutropha H16 (6 genes)
Most common sites: CTTGTAGGTGG-(20)-CTTGTATGGAT-(36)-ATCCATACAAA, TTTGTATGGAT-(18)-ATGGTAAGGTA-(36)-ATCCACCTACA, TTTGTACGCAC-(12)-CTTGTATGGAT-(36)-ATCCATACAAA, ATTGATGGGGG-(19)-TTTGTATGGAT-(36)-ATCCATACAAG, GTTGTATGGTC-(21)-CTTGTATGGGT-(37)-ATCCATACATC, CTTGCATGGAT-(20)-GATGTATGGGT-(37)-ATCCATACAAA

Regulated gene orthologs, most conserved first:
- cyoA2 (Cytochrome O ubiquinol oxidase subunit II (EC 1.10.3.-)): 4 of 4 genomes (Reut_B4579, Rmet_5793, RSc1858, H16_A1643)
- cyoB2 (Cytochrome O ubiquinol oxidase subunit I (EC 1.10.3.-)): 4 of 4 genomes (Reut_B4578, Rmet_5792, RSc1859, H16_A1642)
- cyoC2 (Cytochrome O ubiquinol oxidase subunit III (EC 1.10.3.-)): 4 of 4 genomes (Reut_B4577, Rmet_5791, RSc1860, H16_A1641)
- cyoD2 (Cytochrome O ubiquinol oxidase subunit IV (EC 1.10.3.-)): 4 of 4 genomes (Reut_B4576, Rmet_5790, RSc1861, H16_A1640)
- yrdX3 (Transcriptional regulator, GntR/MocR family): 2 of 4 genomes (Reut_B4580, Rmet_5794)
- cysI2 (Sulfite reductase [NADPH] hemoprotein beta-component (EC 1.8.1.2)): 2 of 4 genomes (RSc1862, H16_A1639)
- h16_A1638 (Oxidoreductase probably involved in sulfite reduction): 2 of 4 genomes (RS03423, H16_A1638)
